Chloroquine (part 1 of 3)
Mus musculus, Comparative Toxicogenomics Database, MeSH D002738

Chloroquine results in increased expression of protein:
- Map1lc3b, Mtor, Sqstm1, Tardbp (PMID 25884947)
- Ddit3, Trib3 (PMID 30482226)
- Lepr (PMID 31199479)
- Mttp (PMID 34516972)
- Usp25 (PMID 28134560)

Chloroquine results in increased expression of mRNA:
- Usp2, Usp25, Usp28, Usp7 (PMID 28134560)
- Bbc3, Bcl2l1, Pten (PMID 31310755)

Chloroquine results in decreased expression of mRNA:
- Cat, Gpx4, Gsr, Sod1 (PMID 23607047)
- Abcb1a (PMID 30482226)
- Nr0b2 (PMID 24189133)

Chloroquine results in decreased activity of protein:
- Cat, Gsr (PMID 23607047)
- Tlr9 (PMID 22595112)

Chloroquine results in increased cleavage of protein:
- Casp3 (PMID 30482226)
- Parp1 (PMID 31310755)

Chloroquine results in increased expression of protein modified form:
- Map1lc3b (PMID 31310755)
- Rps6kb1 (PMID 25884947)

Chloroquine results in increased phosphorylation of protein:
- Mapk1, Mapk3 (PMID 31310755)

Chloroquine results in decreased phosphorylation of protein:
- Mtor, Rps6kb1 (PMID 31310755)

Chloroquine results in decreased degradation of protein:
- Aqp2 (PMID 21734099)

Chloroquine results in increased activity of protein:
- Casp3 (PMID 11589424)

Chloroquine results in increased expression of protein alternative form:
- Cebpb (PMID 30482226)

Chloroquine affects the localization of protein:
- Map1lc3b (PMID 30208301)

Chloroquine results in decreased degradation of protein modified form:
- Map1lc3b (PMID 32861759)

Chloroquine results in increased lipidation of protein:
- Map1lc3b (PMID 24492484)

Chloroquine results in decreased expression of protein:
- Sort1 (PMID 25805502)

Chloroquine results in decreased secretion of protein:
- Tnf (PMID 8244452)

Interactions in context:
- Bortezomib promotes the reaction [Chloroquine results in decreased expression of ABCB1A mRNA] (PMID 30482226)
- Bortezomib promotes the reaction [Chloroquine results in decreased expression of and results in increased nitrosation of ABCB1A protein] (PMID 30482226)
- CEBPB protein alternative form promotes the reaction [[Chloroquine co-treated with Bortezomib] results in decreased expression of ABCB1A protein] (PMID 30482226)
- [Chloroquine co-treated with Bortezomib] results in decreased expression of ABCB1A protein (PMID 30482226)
- Chloroquine promotes the reaction [Bortezomib results in decreased expression of ABCB1A mRNA] (PMID 30482226)
- Chloroquine promotes the reaction [Bortezomib results in decreased expression of and results in increased nitrosation of ABCB1A protein] (PMID 30482226)
- Chloroquine results in decreased expression of and results in increased nitrosation of ABCB1A protein (PMID 30482226)
- Doxorubicin promotes the reaction [CEBPB protein alternative form promotes the reaction [[Chloroquine co-treated with Bortezomib] results in decreased expression of ABCB1A protein]] (PMID 30482226)
- [Chloroquine results in increased abundance of Cadmium] which results in increased expression of APOE protein (PMID 32935165)
- Chloroquine inhibits the reaction [Lipopolysaccharides results in increased degradation of APPL1 protein] (PMID 25780039)
- Chloroquine inhibits the reaction [Poly I-C results in increased degradation of APPL1 protein] (PMID 25780039)
- Chloroquine inhibits the reaction [Cyclic AMP results in decreased expression of AQP5 protein] (PMID 15536076)
- BAX mutant form inhibits the reaction [Chloroquine results in increased activity of CASP3 protein] (PMID 11589424)
- Chloroquine promotes the reaction [triethylene glycol dimethacrylate results in increased expression of BAX protein] (PMID 33684387)
- BCL2L1 mutant form promotes the reaction [Chloroquine results in increased activity of CASP3 protein] (PMID 11589424)
- Chloroquine inhibits the reaction [Cadmium Chloride results in increased expression of BECN1 mRNA] (PMID 35843418)
- Chloroquine promotes the reaction [[Cadmium Chloride results in increased abundance of Cadmium] which results in increased expression of BECN1 protein] (PMID 31862506)
- Chloroquine promotes the reaction [Sunitinib results in decreased expression of BIRC5 protein] (PMID 24751611)
- Chloroquine inhibits the reaction [Benzo(a)pyrene results in decreased expression of BMP2 mRNA] (PMID 39454710)
- Chloroquine inhibits the reaction [Benzo(a)pyrene results in decreased expression of BMP2 protein] (PMID 39454710)
- CEBPB protein alternative form promotes the reaction [[Chloroquine co-treated with Bortezomib] results in increased expression of CALR protein] (PMID 30482226)
- [Chloroquine co-treated with Bortezomib] results in increased expression of CALR protein (PMID 30482226)
- Doxorubicin promotes the reaction [CEBPB protein alternative form promotes the reaction [[Chloroquine co-treated with Bortezomib] results in increased expression of CALR protein]] (PMID 30482226)
- 1,3-dihydroxy-4,4,5,5-tetramethyl-2-(4-carboxyphenyl)tetrahydroimidazole inhibits the reaction [[Chloroquine co-treated with Bortezomib] results in increased cleavage of CASP3 protein] (PMID 30482226)
- 1,3-dihydroxy-4,4,5,5-tetramethyl-2-(4-carboxyphenyl)tetrahydroimidazole inhibits the reaction [Chloroquine results in increased cleavage of CASP3 protein] (PMID 30482226)
- 1-(4-(4-propionylpiperazin-1-yl)-3-(trifluoromethyl)phenyl)-9-(quinolin-3-yl)benzo(h)(1,6)naphthyridin-2(1H)-one inhibits the reaction [[Bortezomib co-treated with Chloroquine] results in increased cleavage of CASP3 protein] (PMID 30482226)
- 1-(4-(4-propionylpiperazin-1-yl)-3-(trifluoromethyl)phenyl)-9-(quinolin-3-yl)benzo(h)(1,6)naphthyridin-2(1H)-one inhibits the reaction [Chloroquine results in increased cleavage of CASP3 protein] (PMID 30482226)
- Betulinic Acid inhibits the reaction [[Chloroquine co-treated with Bortezomib] results in increased cleavage of CASP3 protein] (PMID 30482226)
- [Bortezomib co-treated with Chloroquine] results in increased cleavage of CASP3 protein (PMID 30482226)
- CEBPB protein alternative form promotes the reaction [[Chloroquine co-treated with Bortezomib] results in increased cleavage of CASP3 protein] (PMID 30482226)
- [Chloroquine co-treated with Bortezomib] results in increased cleavage of CASP3 protein (PMID 30482226)
- Chloroquine inhibits the reaction [Cadmium results in increased cleavage of CASP3 protein] (PMID 29111403)
- Chloroquine inhibits the reaction [trichostatin A inhibits the reaction [Cisplatin results in increased expression of CASP3 protein modified form]] (PMID 29476062)
- Chloroquine promotes the reaction [Cisplatin results in increased expression of CASP3 protein modified form] (PMID 29476062)
- Chloroquine promotes the reaction [Sunitinib results in increased activity of CASP3 protein] (PMID 24751611)
- Chloroquine promotes the reaction [triethylene glycol dimethacrylate results in increased cleavage of CASP3 protein] (PMID 33684387)
- Doxorubicin promotes the reaction [[Bortezomib co-treated with Chloroquine] results in increased cleavage of CASP3 protein] (PMID 30482226)
- Doxorubicin promotes the reaction [CEBPB protein alternative form promotes the reaction [[Chloroquine co-treated with Bortezomib] results in increased cleavage of CASP3 protein]] (PMID 30482226)
- Doxorubicin promotes the reaction [Chloroquine results in increased cleavage of CASP3 protein] (PMID 30482226)
- Nitroprusside promotes the reaction [[Chloroquine co-treated with Bortezomib] results in increased cleavage of CASP3 protein] (PMID 30482226)
- Nitroprusside promotes the reaction [Chloroquine results in increased cleavage of CASP3 protein] (PMID 30482226)
- [Rotenone co-treated with Chloroquine] results in increased cleavage of CASP3 protein (PMID 26847702)
- TRP53 mutant form inhibits the reaction [Chloroquine results in increased activity of CASP3 protein] (PMID 11589424)
- Chloroquine inhibits the reaction [Cadmium results in increased cleavage of CASP8 protein] (PMID 29111403)
- Chloroquine promotes the reaction [Sunitinib results in increased activity of CAT protein] (PMID 24751611)
- Quercetin inhibits the reaction [Chloroquine results in decreased activity of CAT protein] (PMID 23607047)
- Quercetin inhibits the reaction [Chloroquine results in decreased expression of CAT mRNA] (PMID 23607047)
- Chloroquine inhibits the reaction [lipopolysaccharide, Escherichia coli O111 B4 results in increased secretion of CCL1 protein] (PMID 22341560)
- Chloroquine inhibits the reaction [lipopolysaccharide, Escherichia coli O111 B4 results in increased secretion of CCL11 protein] (PMID 22341560)
- Chloroquine inhibits the reaction [lipopolysaccharide, Escherichia coli O111 B4 results in increased secretion of CCL2 protein] (PMID 22341560)
- Chloroquine inhibits the reaction [lipopolysaccharide, Escherichia coli O111 B4 results in increased secretion of CCL25 protein] (PMID 22341560)
- Chloroquine inhibits the reaction [lipopolysaccharide, Escherichia coli O111 B4 results in increased secretion of CCL5 protein] (PMID 22341560)
- Chloroquine inhibits the reaction [lipopolysaccharide, Escherichia coli O111 B4 results in increased secretion of CCL9 protein] (PMID 22341560)
- Chloroquine promotes the reaction [Sunitinib results in decreased expression of CD34 protein] (PMID 24751611)
- Chloroquine inhibits the reaction [(1E,4E)-1,5-bis(2-methoxyphenyl)penta-1,4-dien-3-one inhibits the reaction [Galactose results in increased expression of CDKN2A protein]] (PMID 36792013)
- 1,3-dihydroxy-4,4,5,5-tetramethyl-2-(4-carboxyphenyl)tetrahydroimidazole inhibits the reaction [[Chloroquine co-treated with Bortezomib] results in increased expression of CEBPB protein alternative form] (PMID 30482226)
- 1-(4-(4-propionylpiperazin-1-yl)-3-(trifluoromethyl)phenyl)-9-(quinolin-3-yl)benzo(h)(1,6)naphthyridin-2(1H)-one inhibits the reaction [[Bortezomib co-treated with Chloroquine] results in increased expression of CEBPB protein alternative form] (PMID 30482226)
- 1-(4-(4-propionylpiperazin-1-yl)-3-(trifluoromethyl)phenyl)-9-(quinolin-3-yl)benzo(h)(1,6)naphthyridin-2(1H)-one inhibits the reaction [Chloroquine results in increased expression of CEBPB protein alternative form] (PMID 30482226)
- Betulinic Acid inhibits the reaction [[Chloroquine co-treated with Bortezomib] results in increased expression of CEBPB protein alternative form] (PMID 30482226)
- CEBPB protein alternative form promotes the reaction [[Chloroquine co-treated with Bortezomib] results in increased expression of DDIT3 protein] (PMID 30482226)
- CEBPB protein alternative form promotes the reaction [[Chloroquine co-treated with Bortezomib] results in increased expression of IFNG protein] (PMID 30482226)
- CEBPB protein alternative form promotes the reaction [[Chloroquine co-treated with Bortezomib] results in increased expression of MKI67 protein] (PMID 30482226)
- [Chloroquine co-treated with Bortezomib] results in increased expression of CEBPB protein alternative form (PMID 30482226)
- Doxorubicin promotes the reaction [CEBPB protein alternative form promotes the reaction [[Chloroquine co-treated with Bortezomib] results in increased expression of DDIT3 protein]] (PMID 30482226)
- Doxorubicin promotes the reaction [CEBPB protein alternative form promotes the reaction [[Chloroquine co-treated with Bortezomib] results in increased expression of IFNG protein]] (PMID 30482226)
- Doxorubicin promotes the reaction [CEBPB protein alternative form promotes the reaction [[Chloroquine co-treated with Bortezomib] results in increased expression of MKI67 protein]] (PMID 30482226)
- Doxorubicin promotes the reaction [[Chloroquine co-treated with Bortezomib] results in increased expression of CEBPB protein alternative form] (PMID 30482226)
- Doxorubicin promotes the reaction [Chloroquine results in increased expression of CEBPB protein alternative form] (PMID 30482226)
- Chloroquine promotes the reaction [Triiodothyronine results in increased expression of COX4I1 protein] (PMID 30209975)
- Chloroquine affects the reaction [triethylene glycol dimethacrylate affects the activity of CS protein] (PMID 33684387)
- Chloroquine promotes the reaction [Arsenic results in increased activity of CTSB protein] (PMID 36117518)
- Chloroquine inhibits the reaction [Cadmium Chloride results in increased expression of CTSK mRNA] (PMID 35843418)
- Chloroquine inhibits the reaction [Cadmium Chloride results in increased expression of CTSK protein] (PMID 35843418)
- Chloroquine inhibits the reaction [lipopolysaccharide, Escherichia coli O111 B4 results in increased secretion of CXCL12 protein] (PMID 22341560)
- Chloroquine inhibits the reaction [CPG-oligonucleotide results in increased expression of CXCL8] (PMID 22595112)
- Chloroquine inhibits the reaction [lipopolysaccharide, Escherichia coli O111 B4 results in increased secretion of CXCL9 protein] (PMID 22341560)
- 1,3-dihydroxy-4,4,5,5-tetramethyl-2-(4-carboxyphenyl)tetrahydroimidazole inhibits the reaction [[Chloroquine co-treated with Bortezomib] results in increased expression of DDIT3 protein] (PMID 30482226)
- 1-(4-(4-propionylpiperazin-1-yl)-3-(trifluoromethyl)phenyl)-9-(quinolin-3-yl)benzo(h)(1,6)naphthyridin-2(1H)-one inhibits the reaction [[Bortezomib co-treated with Chloroquine] results in increased expression of DDIT3 protein] (PMID 30482226)
- 1-(4-(4-propionylpiperazin-1-yl)-3-(trifluoromethyl)phenyl)-9-(quinolin-3-yl)benzo(h)(1,6)naphthyridin-2(1H)-one inhibits the reaction [Chloroquine results in increased expression of DDIT3 protein] (PMID 30482226)
- Betulinic Acid inhibits the reaction [[Chloroquine co-treated with Bortezomib] results in increased expression of DDIT3 protein] (PMID 30482226)
- [Bortezomib co-treated with Chloroquine] results in increased expression of DDIT3 protein (PMID 30482226)
- [Chloroquine co-treated with Bortezomib] results in increased expression of DDIT3 protein (PMID 30482226)
- Doxorubicin promotes the reaction [[Bortezomib co-treated with Chloroquine] results in increased expression of DDIT3 protein] (PMID 30482226)
- Doxorubicin promotes the reaction [Chloroquine results in increased expression of DDIT3 protein] (PMID 30482226)
- Nitroprusside inhibits the reaction [[Chloroquine co-treated with Bortezomib] results in increased expression of DDIT3 protein] (PMID 30482226)
- Nitroprusside inhibits the reaction [Chloroquine results in increased expression of DDIT3 protein] (PMID 30482226)
- Chloroquine inhibits the reaction [lipopolysaccharide, Escherichia coli O111 B4 results in increased secretion of FASL protein] (PMID 22341560)
- Chloroquine inhibits the reaction [LAMB1 protein affects the localization of GJA1 protein] (PMID 22150760)
- Chloroquine inhibits the reaction [(1E,4E)-1,5-bis(2-methoxyphenyl)penta-1,4-dien-3-one inhibits the reaction [Galactose results in increased expression of GLB1 protein]] (PMID 36792013)
- Chloroquine inhibits the reaction [coenzyme Q10 inhibits the reaction [Acetaminophen results in increased activity of GPT protein]] (PMID 33271250)
- Chloroquine inhibits the reaction [Resveratrol inhibits the reaction [[Choline deficiency co-treated with Methionine deficiency] results in increased activity of GPT protein]] (PMID 26498332)
- Chloroquine promotes the reaction [Acetaminophen results in increased activity of GPT protein] (PMID 33271250)
- Chloroquine promotes the reaction [[Choline deficiency co-treated with Methionine deficiency] results in increased activity of GPT protein] (PMID 26498332)
- Chloroquine inhibits the reaction [Cisplatin results in decreased expression of GPX4 protein] (PMID 34302894)
- Quercetin inhibits the reaction [Chloroquine results in decreased expression of GPX4 mRNA] (PMID 23607047)
- Quercetin inhibits the reaction [Chloroquine results in decreased activity of GSR protein] (PMID 23607047)
- Quercetin inhibits the reaction [Chloroquine results in decreased expression of GSR mRNA] (PMID 23607047)
- Chloroquine inhibits the reaction [Benzo(a)pyrene results in decreased expression of HOXA10 mRNA] (PMID 39454710)
- Chloroquine inhibits the reaction [Benzo(a)pyrene results in decreased expression of HOXA10 protein] (PMID 39454710)
- Chloroquine inhibits the reaction [Thymol inhibits the reaction [Ethanol results in decreased expression of HSPA8 protein]] (PMID 36535314)
- Chloroquine inhibits the reaction [lipopolysaccharide, E coli O55-B5 results in increased expression of IFNB1 mRNA] (PMID 28134560)
- Chloroquine inhibits the reaction [lipopolysaccharide, E coli O55-B5 results in increased expression of IFNB1 protein] (PMID 28134560)
- USP25 protein affects the reaction [Chloroquine inhibits the reaction [lipopolysaccharide, E coli O55-B5 results in increased expression of IFNB1 mRNA]] (PMID 28134560)
- USP25 protein affects the reaction [Chloroquine inhibits the reaction [lipopolysaccharide, E coli O55-B5 results in increased expression of IFNB1 protein]] (PMID 28134560)
- [Chloroquine co-treated with Bortezomib] results in increased expression of IFNG protein (PMID 30482226)
- Chloroquine inhibits the reaction [lipopolysaccharide, Escherichia coli O111 B4 results in increased secretion of IFNG protein] (PMID 22341560)
- Chloroquine inhibits the reaction [lipopolysaccharide, Escherichia coli O111 B4 results in increased secretion of IL10 protein] (PMID 22341560)
- Chloroquine inhibits the reaction [lipopolysaccharide, Escherichia coli O111 B4 results in increased secretion of IL13 protein] (PMID 22341560)
- Chloroquine inhibits the reaction [Imiquimod results in increased expression of IL17A protein] (PMID 36002070)
- Chloroquine inhibits the reaction [lipopolysaccharide, Escherichia coli O111 B4 results in increased secretion of IL17A protein] (PMID 22341560)
- Chloroquine inhibits the reaction [lipopolysaccharide, Escherichia coli O111 B4 results in increased secretion of IL1A protein] (PMID 22341560)
- Chloroquine inhibits the reaction [Imiquimod results in increased expression of IL1B protein] (PMID 36002070)
- Chloroquine inhibits the reaction [lipopolysaccharide, Escherichia coli O111 B4 results in increased secretion of IL1B protein] (PMID 22341560)
- Chloroquine inhibits the reaction [Resveratrol inhibits the reaction [[Choline deficiency co-treated with Methionine deficiency] results in increased expression of IL1B protein]] (PMID 26498332)
- Chloroquine inhibits the reaction [Uric Acid results in increased secretion of IL1B protein] (PMID 21051542)
- Chloroquine promotes the reaction [[Choline deficiency co-treated with Methionine deficiency] results in increased expression of IL1B mRNA] (PMID 26498332)
- Chloroquine promotes the reaction [[Choline deficiency co-treated with Methionine deficiency] results in increased expression of IL1B protein] (PMID 26498332)
- Chloroquine inhibits the reaction [lipopolysaccharide, Escherichia coli O111 B4 results in increased secretion of IL2 protein] (PMID 22341560)
- Chloroquine inhibits the reaction [lipopolysaccharide, Escherichia coli O111 B4 results in increased secretion of IL3 protein] (PMID 22341560)
- Chloroquine inhibits the reaction [lipopolysaccharide, Escherichia coli O111 B4 results in increased secretion of IL4 protein] (PMID 22341560)
- benzyloxycarbonylleucyl-leucyl-leucine aldehyde inhibits the reaction [[Chloroquine co-treated with lipopolysaccharide, E coli O55-B5] results in increased secretion of IL6 protein] (PMID 28134560)
- Bortezomib inhibits the reaction [[Chloroquine co-treated with lipopolysaccharide, E coli O55-B5] results in increased secretion of IL6 protein] (PMID 28134560)
- [Chloroquine co-treated with lipopolysaccharide, E coli O55-B5] results in increased secretion of IL6 protein (PMID 28134560)
- Chloroquine inhibits the reaction [CPG-oligonucleotide results in increased secretion of IL6 protein] (PMID 9799232)
- Chloroquine inhibits the reaction [lipopolysaccharide, E coli O55-B5 results in increased expression of IL6 mRNA] (PMID 28134560)
- Chloroquine inhibits the reaction [lipopolysaccharide, E coli O55-B5 results in increased secretion of IL6 protein] (PMID 28134560)
- Chloroquine inhibits the reaction [lipopolysaccharide, Escherichia coli O111 B4 results in increased secretion of IL6 protein] (PMID 22341560)
- Chloroquine inhibits the reaction [Resveratrol inhibits the reaction [[Choline deficiency co-treated with Methionine deficiency] results in increased expression of IL6 protein]] (PMID 26498332)
- Chloroquine promotes the reaction [[Choline deficiency co-treated with Methionine deficiency] results in increased expression of IL6 mRNA] (PMID 26498332)
- Chloroquine promotes the reaction [[Choline deficiency co-treated with Methionine deficiency] results in increased expression of IL6 protein] (PMID 26498332)
- USP25 protein affects the reaction [Chloroquine inhibits the reaction [lipopolysaccharide, E coli O55-B5 results in increased expression of IL6 mRNA]] (PMID 28134560)
- USP25 protein affects the reaction [Chloroquine inhibits the reaction [lipopolysaccharide, E coli O55-B5 results in increased secretion of IL6 protein]] (PMID 28134560)
- Chloroquine inhibits the reaction [lipopolysaccharide, E coli O55-B5 affects the localization of IRF3 protein] (PMID 28134560)
- Chloroquine inhibits the reaction [lipopolysaccharide, Escherichia coli O111 B4 results in increased degradation of IRF3 protein] (PMID 22341560)
- Chloroquine inhibits the reaction [Lipopolysaccharides results in increased phosphorylation of IRF3 protein] (PMID 25780039)
- Chloroquine inhibits the reaction [Poly I-C results in increased phosphorylation of IRF3 protein] (PMID 25780039)
- USP25 protein affects the reaction [Chloroquine inhibits the reaction [lipopolysaccharide, E coli O55-B5 affects the localization of IRF3 protein]] (PMID 28134560)
- Chloroquine inhibits the reaction [ginsenoside Rb1 inhibits the reaction [alpha-Chlorohydrin results in increased secretion of LDHA protein]] (PMID 38373586)
- Chloroquine affects the reaction [SORT1 protein affects the reaction [LDLR protein affects the abundance of Cholesterol]] (PMID 30950489)
- Chloroquine inhibits the reaction [lipopolysaccharide, Escherichia coli O111 B4 results in increased secretion of LEP protein] (PMID 22341560)
